Pathway figure: Biological significance manipulated by SUMOylation in tumors
Paper: Distinctive tumorigenic significance and innovative oncology targets of SUMOylation. Heng Zhou, et al. Theranostics. 2024;14(8). PMC11155398, F2
Candidate Homo sapiens genes, from OCR of the figure and alias matching: RNF146, SUMO3, IGF2BP2, SUMO1, FOXK2, PIAS4, RNF168, PIAS1, SENP1, TRIM28, MORC2, CSNK2A1

Caption: Biological significance manipulated by SUMOylation in tumors. Protein SUMOylation governs a spectrum of biological effects in tumors, involving protein stability, protein-protein interaction, protein translocation, phase separation, transcriptional activation, and genomic instability, by which it participates in the disruption of cell homeostasis via inducing aberrance of gene expression, cell cycle progression, signaling pathway transduction, DNA damage response, RNA metabolism, etc
